Organism: Homo sapiens

Regulation collected from pathway and interaction resources:
- LAG3 (Lymphocyte activation gene 3 protein) inhibits [this complex] [SIGNOR; PMID 35413245]

Target: CHEBI:166824+CHEBI:53000+HLA-DPA1+HLA-DQB2
Identifier: complex of CHEBI:166824_CHEBI:53000_P05538_P20036